MNXR166575: reaction in the MetaNetX namespace

Reaction: a menaquinone (MNXM1088960) + (S)-dihydroorotate (MNXM252) = a menaquinol (MNXM1088961) + orotate (MNXM235)
Not balanced or not checked.
Compounds:
- a menaquinone (MNXM1088960; rheaP:9537)
- (S)-dihydroorotate (MNXM252; chebi:30864), C5H5N2O4, charge -1, SMILES O=C1C[C@@H](C(=O)[O-])NC(=O)N1
- a menaquinol (MNXM1088961; rheaP:9539)
- orotate (MNXM235; chebi:30839), C5H3N2O4, charge -1, SMILES O=C1C=C(C(=O)[O-])NC(=O)N1

The same reaction in each source database:
- Rhea 29195: (S)-dihydroorotate + a menaquinone = orotate + a menaquinol
